Reaction: O2 + 1,2-Dihydroxy-5-(methylthio)pent-1-en-3-one <-> Formate + 4-Methylthio-2-oxobutanoate (SABIO-RK)
Pathways: Cysteine and methionine metabolism; Metabolic pathways
KEGG Reaction: R07364